PQ cytotoxicity in marine NPCs
Modification of Wnt signaling pathway on paraquat-induced inhibition of neural progenitor cell proliferation. Lina Zhao, et al. Food Chem Toxicol. 2018 Nov;121:311-325. PMC6526103, Fig. 6

Proposed mechanism of PQ cytotoxicity in marine NPCs. PQ exposure causes oxidative stress, which downregulates Wnt/β-catenin pathway. Downregulation of Wnt/β-catenin pathway in turn evokes apoptosis and autophagic cell death, leading to the NPCs inhibition of proliferation.

Candidate Homo sapiens genes, from OCR of the figure and alias matching: WNT8B, WNT10B, WNT16, WNT4, WNT1, CTNNB1, WNT3, WNT7B, WNT8A, WNT2, WNT11, WNT2B, WNT9A, WNT9B, WNT10A, WNT5B, WNT5A, WNT3A, WNT6, WNT7A
